TREML1 (Homo sapiens): relations recorded in Comparative Toxicogenomics Database
Gene-to-gene relations here were derived automatically, often by joining two papers through a shared chemical. They need not mean that one gene acts on the other.

TREML1 is affected by CGP 52608 [PMID 28238834]; aristolochic acid A [PMID 33212167]; benzo[a]pyrene [PMID 27901495]; cadmium atom [PMID 24376830]; folic acid [PMID 21867686]; nickel atom [PMID 23195993].
TREML1 is in a complex with RORA.